BioModels MODEL3632127506: Jablonsky2008_kinetic_model_of_dimeric_PSII (part 4 of 15)

Publication: PMID 18845578

This is a kinetic model of the dimeric photosystem II (PSII).
The model has partially based on the earlier model used for simulation of the flash-induced period-four damped oscillation of oxygen evolution and chlorophyll fluorescence (Jablonsky J and Lazar D (2008) Biophys J, 94: 2725-2736 pubmedID: 18178650 ). For short description of reactions and initial concentrations, see the notes in the model file. For explanation of the value of the rate constants, see: Lazar D (2003) J. theor. Biol. 220:469-503 pubmedID: 12623282 ; Jablonsky J and Lazar D, 2008 Biophys J, 94: 2725-2736 pubmedID: 18178650 and Jablonsky, Susila and Lazar, 2008, DOI: 10.1093/bioinformatics/btn530 pubmedID: 18845578 ).
In this model the hypothetic cooperation in the water splitting is considered as the cross-backward-oxidation of the P680 (in the PSII which is already in the S2-state) by [YZoxS1] (in the PSII in which the S1-S2 transition is not finished). The cooperation (between compartment1 = 1st PSII and compartment2 = 2nd PSII) is the best explanation of the second turnover of PSII induced by short flashes which is available now. We concluded that the double turnover of the PSII induced by short flashes is caused either by the cooperation in the water splitting or our knowledge of the main pathway of the electron transport through the PSII is incomplete and besides D1-Y161, other cofactor which enables oxidation of the special chlorophyll pair (P680), e.g., L-Y34, must be considered.
The oxygen signal in the model is defined as a maximum of the sum of concentrations of the model forms in the iS3Yp-state (handled in MATLAB). This version of model cannot be used for simulation of the chlorophyll fluorescence because for simplicity the reactions behind the loss of excited state are not considered.
The meaning of the particular letters in the model is as follows: P – P680 (special chlorophyll pair), H – pheophytin, A – QA (the first quinone electron acceptor), B – QB (the second quinone electron acceptor), PQ – oxidized plastoquinone molecules in the PQ pool, PQH – reduced and protonated PQ molecules in the PQ pool, Y/Yp – reduced/oxidized state of tyrosine 161-D1, YD/YDox – reduced/oxidized state of tyrosine 160-D2, Sn (n = 0, 1, 2, 3) – the S-states of oxygen evolving complex (OEC), iSn (n = 0, 1, 2, 3) – the intermediate S-states of OEC.
All reactions describing electron transport through PSII entered into the model are assumed to be first order reactions with respect to one reactant and are defined as mass action reactions. Cooperation between photosystem II within dimer in the water splitting is described by the second order kinetics. This approach shows that the second order kinetics used for description of oxidation of the tyrosine D1-Y161 in the multi-units PSII model can be in this case justified.
two compartments => two photosystems II connected by cooperation in the water splitting
initial conditions:
S1=100%,
YDox=89%
PHABm = 0.25
PHAB = 0.75
list of reactions (compartments 1 and 2):
R1-R144 ... excitation
R145- R180... charge separation_open
R181- R216... charge separation_closed
R217-R324 ... charge stabilisation
R325-R360 ... recombination PpHm (P680+pheophytin-)
R361-R396... recombination PpAm (P680+QA-)
R397-R399 ... recombination S2Am (S2-state of OEC and QA-)
R400-R471 ... electron transfer from QA to QB
R472-R543 ... electron transfer from QA to QB-
R544-R687 ... exchange of double reduced QB by free plastoquinone molecule from the PQ pool
R688 ... Ox/red PQ and PQH
R689-R700 ... reduction of Pp by Yz in S0
R701-R712 ... reduction of Pp by Yz in S1
R713-R724 ... reduction of Pp by Yz in S2
R725-R736 ... reduction of Pp by Yz in S3
R737-R784 ... formation of the intermediated S-states iS0,1,2, 3
R785-R832 ... electron donation from OEC to YZox during the S0->S1, S1->S2, S2->S3, S3->S0 transitions (Kok cycle)
R833-R850 ... YD oxidation by S3/S2 state of OEC; YDox reduction by S0 state of OEC
R1701-R1750 ... cooperation between 1st and 2nd PSII

205. R205_1_1: S0YPeHAmBmm_1_1 [compartment_1_1] <=> S0YPpHmAmBmm_1_1 [compartment_1_1]
   rate = k1_205 * S0YPeHAmBmm_1_1 - k2_205 * S0YPpHmAmBmm_1_1
   with k1_205 = 4.8e+08, k2_205 = 3.4e+08
206. R206_1_1: S0YpPeHAmBmm_1_1 [compartment_1_1] <=> S0YpPpHmAmBmm_1_1 [compartment_1_1]
   rate = k1_206 * S0YpPeHAmBmm_1_1 - k2_206 * S0YpPpHmAmBmm_1_1
   with k1_206 = 4.8e+08, k2_206 = 3.4e+08
207. R207_1_1: iS0YpPeHAmBmm_1_1 [compartment_1_1] <=> iS0YpPpHmAmBmm_1_1 [compartment_1_1]
   rate = k1_207 * iS0YpPeHAmBmm_1_1 - k2_207 * iS0YpPpHmAmBmm_1_1
   with k1_207 = 4.8e+08, k2_207 = 3.4e+08
208. R208_1_1: S1YPeHAmBmm_1_1 [compartment_1_1] <=> S1YPpHmAmBmm_1_1 [compartment_1_1]
   rate = k1_208 * S1YPeHAmBmm_1_1 - k2_208 * S1YPpHmAmBmm_1_1
   with k1_208 = 4.8e+08, k2_208 = 3.4e+08
209. R209_1_1: S1YpPeHAmBmm_1_1 [compartment_1_1] <=> S1YpPpHmAmBmm_1_1 [compartment_1_1]
   rate = k1_209 * S1YpPeHAmBmm_1_1 - k2_209 * S1YpPpHmAmBmm_1_1
   with k1_209 = 4.8e+08, k2_209 = 3.4e+08
210. R210_1_1: iS1YpPeHAmBmm_1_1 [compartment_1_1] <=> iS1YpPpHmAmBmm_1_1 [compartment_1_1]
   rate = k1_210 * iS1YpPeHAmBmm_1_1 - k2_210 * iS1YpPpHmAmBmm_1_1
   with k1_210 = 4.8e+08, k2_210 = 3.4e+08
211. R211_1_1: S2YPeHAmBmm_1_1 [compartment_1_1] <=> S2YPpHmAmBmm_1_1 [compartment_1_1]
   rate = k1_211 * S2YPeHAmBmm_1_1 - k2_211 * S2YPpHmAmBmm_1_1
   with k1_211 = 4.8e+08, k2_211 = 3.4e+08
212. R212_1_1: S2YpPeHAmBmm_1_1 [compartment_1_1] <=> S2YpPpHmAmBmm_1_1 [compartment_1_1]
   rate = k1_212 * S2YpPeHAmBmm_1_1 - k2_212 * S2YpPpHmAmBmm_1_1
   with k1_212 = 4.8e+08, k2_212 = 3.4e+08
213. R213_1_1: iS2YpPeHAmBmm_1_1 [compartment_1_1] <=> iS2YpPpHmAmBmm_1_1 [compartment_1_1]
   rate = k1_213 * iS2YpPeHAmBmm_1_1 - k2_213 * iS2YpPpHmAmBmm_1_1
   with k1_213 = 4.8e+08, k2_213 = 3.4e+08
214. R214_1_1: S3YPeHAmBmm_1_1 [compartment_1_1] <=> S3YPpHmAmBmm_1_1 [compartment_1_1]
   rate = k1_214 * S3YPeHAmBmm_1_1 - k2_214 * S3YPpHmAmBmm_1_1
   with k1_214 = 4.8e+08, k2_214 = 3.4e+08
215. R215_1_1: S3YpPeHAmBmm_1_1 [compartment_1_1] <=> S3YpPpHmAmBmm_1_1 [compartment_1_1]
   rate = k1_215 * S3YpPeHAmBmm_1_1 - k2_215 * S3YpPpHmAmBmm_1_1
   with k1_215 = 4.8e+08, k2_215 = 3.4e+08
216. R216_1_1: iS3YpPeHAmBmm_1_1 [compartment_1_1] <=> iS3YpPpHmAmBmm_1_1 [compartment_1_1]
   rate = k1_216 * iS3YpPeHAmBmm_1_1 - k2_216 * iS3YpPpHmAmBmm_1_1
   with k1_216 = 4.8e+08, k2_216 = 3.4e+08
217. R217_1_1: S0YPpHmAB_1_1 [compartment_1_1] <=> S0YPpHAmB_1_1 [compartment_1_1]
   rate = k1_217 * S0YPpHmAB_1_1 - k2_217 * S0YPpHAmB_1_1
   with k1_217 = 2.3e+09, k2_217 = 0
218. R218_1_1: S0YpPpHmAB_1_1 [compartment_1_1] <=> S0YpPpHAmB_1_1 [compartment_1_1]
   rate = k1_218 * S0YpPpHmAB_1_1 - k2_218 * S0YpPpHAmB_1_1
   with k1_218 = 2.3e+09, k2_218 = 0
219. R219_1_1: iS0YpPpHmAB_1_1 [compartment_1_1] <=> iS0YpPpHAmB_1_1 [compartment_1_1]
   rate = k1_219 * iS0YpPpHmAB_1_1 - k2_219 * iS0YpPpHAmB_1_1
   with k1_219 = 2.3e+09, k2_219 = 0
220. R220_1_1: S1YPpHmAB_1_1 [compartment_1_1] <=> S1YPpHAmB_1_1 [compartment_1_1]
   rate = k1_220 * S1YPpHmAB_1_1 - k2_220 * S1YPpHAmB_1_1
   with k1_220 = 2.3e+09, k2_220 = 0
221. R221_1_1: S1YpPpHmAB_1_1 [compartment_1_1] <=> S1YpPpHAmB_1_1 [compartment_1_1]
   rate = k1_221 * S1YpPpHmAB_1_1 - k2_221 * S1YpPpHAmB_1_1
   with k1_221 = 2.3e+09, k2_221 = 0
222. R222_1_1: iS1YpPpHmAB_1_1 [compartment_1_1] <=> iS1YpPpHAmB_1_1 [compartment_1_1]
   rate = k1_222 * iS1YpPpHmAB_1_1 - k2_222 * iS1YpPpHAmB_1_1
   with k1_222 = 2.3e+09, k2_222 = 0
223. R223_1_1: S2YPpHmAB_1_1 [compartment_1_1] <=> S2YPpHAmB_1_1 [compartment_1_1]
   rate = k1_223 * S2YPpHmAB_1_1 - k2_223 * S2YPpHAmB_1_1
   with k1_223 = 2.3e+09, k2_223 = 0
224. R224_1_1: S2YpPpHmAB_1_1 [compartment_1_1] <=> S2YpPpHAmB_1_1 [compartment_1_1]
   rate = k1_224 * S2YpPpHmAB_1_1 - k2_224 * S2YpPpHAmB_1_1
   with k1_224 = 2.3e+09, k2_224 = 0
225. R225_1_1: iS2YpPpHmAB_1_1 [compartment_1_1] <=> iS2YpPpHAmB_1_1 [compartment_1_1]
   rate = k1_225 * iS2YpPpHmAB_1_1 - k2_225 * iS2YpPpHAmB_1_1
   with k1_225 = 2.3e+09, k2_225 = 0
226. R226_1_1: S3YPpHmAB_1_1 [compartment_1_1] <=> S3YPpHAmB_1_1 [compartment_1_1]
   rate = k1_226 * S3YPpHmAB_1_1 - k2_226 * S3YPpHAmB_1_1
   with k1_226 = 2.3e+09, k2_226 = 0
227. R227_1_1: S3YpPpHmAB_1_1 [compartment_1_1] <=> S3YpPpHAmB_1_1 [compartment_1_1]
   rate = k1_227 * S3YpPpHmAB_1_1 - k2_227 * S3YpPpHAmB_1_1
   with k1_227 = 2.3e+09, k2_227 = 0
228. R228_1_1: iS3YpPpHmAB_1_1 [compartment_1_1] <=> iS3YpPpHAmB_1_1 [compartment_1_1]
   rate = k1_228 * iS3YpPpHmAB_1_1 - k2_228 * iS3YpPpHAmB_1_1
   with k1_228 = 2.3e+09, k2_228 = 0
229. R229_1_1: S0YPHmAB_1_1 [compartment_1_1] <=> S0YPHAmB_1_1 [compartment_1_1]
   rate = k1_229 * S0YPHmAB_1_1 - k2_229 * S0YPHAmB_1_1
   with k1_229 = 2.3e+09, k2_229 = 0
230. R230_1_1: S0YpPHmAB_1_1 [compartment_1_1] <=> S0YpPHAmB_1_1 [compartment_1_1]
   rate = k1_230 * S0YpPHmAB_1_1 - k2_230 * S0YpPHAmB_1_1
   with k1_230 = 2.3e+09, k2_230 = 0
231. R231_1_1: iS0YpPHmAB_1_1 [compartment_1_1] <=> iS0YpPHAmB_1_1 [compartment_1_1]
   rate = k1_231 * iS0YpPHmAB_1_1 - k2_231 * iS0YpPHAmB_1_1
   with k1_231 = 2.3e+09, k2_231 = 0
232. R232_1_1: S1YPHmAB_1_1 [compartment_1_1] <=> S1YPHAmB_1_1 [compartment_1_1]
   rate = k1_232 * S1YPHmAB_1_1 - k2_232 * S1YPHAmB_1_1
   with k1_232 = 2.3e+09, k2_232 = 0
233. R233_1_1: S1YpPHmAB_1_1 [compartment_1_1] <=> S1YpPHAmB_1_1 [compartment_1_1]
   rate = k1_233 * S1YpPHmAB_1_1 - k2_233 * S1YpPHAmB_1_1
   with k1_233 = 2.3e+09, k2_233 = 0
234. R234_1_1: iS1YpPHmAB_1_1 [compartment_1_1] <=> iS1YpPHAmB_1_1 [compartment_1_1]
   rate = k1_234 * iS1YpPHmAB_1_1 - k2_234 * iS1YpPHAmB_1_1
   with k1_234 = 2.3e+09, k2_234 = 0
235. R235_1_1: S2YPHmAB_1_1 [compartment_1_1] <=> S2YPHAmB_1_1 [compartment_1_1]
   rate = k1_235 * S2YPHmAB_1_1 - k2_235 * S2YPHAmB_1_1
   with k1_235 = 2.3e+09, k2_235 = 0
236. R236_1_1: S2YpPHmAB_1_1 [compartment_1_1] <=> S2YpPHAmB_1_1 [compartment_1_1]
   rate = k1_236 * S2YpPHmAB_1_1 - k2_236 * S2YpPHAmB_1_1
   with k1_236 = 2.3e+09, k2_236 = 0
237. R237_1_1: iS2YpPHmAB_1_1 [compartment_1_1] <=> iS2YpPHAmB_1_1 [compartment_1_1]
   rate = k1_237 * iS2YpPHmAB_1_1 - k2_237 * iS2YpPHAmB_1_1
   with k1_237 = 2.3e+09, k2_237 = 0
238. R238_1_1: S3YPHmAB_1_1 [compartment_1_1] <=> S3YPHAmB_1_1 [compartment_1_1]
   rate = k1_238 * S3YPHmAB_1_1 - k2_238 * S3YPHAmB_1_1
   with k1_238 = 2.3e+09, k2_238 = 0
239. R239_1_1: S3YpPHmAB_1_1 [compartment_1_1] <=> S3YpPHAmB_1_1 [compartment_1_1]
   rate = k1_239 * S3YpPHmAB_1_1 - k2_239 * S3YpPHAmB_1_1
   with k1_239 = 2.3e+09, k2_239 = 0
240. R240_1_1: iS3YpPHmAB_1_1 [compartment_1_1] <=> iS3YpPHAmB_1_1 [compartment_1_1]
   rate = k1_240 * iS3YpPHmAB_1_1 - k2_240 * iS3YpPHAmB_1_1
   with k1_240 = 2.3e+09, k2_240 = 0
241. R241_1_1: S0YPeHmAB_1_1 [compartment_1_1] <=> S0YPeHAmB_1_1 [compartment_1_1]
   rate = k1_241 * S0YPeHmAB_1_1 - k2_241 * S0YPeHAmB_1_1
   with k1_241 = 2.3e+09, k2_241 = 0
242. R242_1_1: S0YpPeHmAB_1_1 [compartment_1_1] <=> S0YpPeHAmB_1_1 [compartment_1_1]
   rate = k1_242 * S0YpPeHmAB_1_1 - k2_242 * S0YpPeHAmB_1_1
   with k1_242 = 2.3e+09, k2_242 = 0
243. R243_1_1: iS0YpPeHmAB_1_1 [compartment_1_1] <=> iS0YpPeHAmB_1_1 [compartment_1_1]
   rate = k1_243 * iS0YpPeHmAB_1_1 - k2_243 * iS0YpPeHAmB_1_1
   with k1_243 = 2.3e+09, k2_243 = 0
244. R244_1_1: S1YPeHmAB_1_1 [compartment_1_1] <=> S1YPeHAmB_1_1 [compartment_1_1]
   rate = k1_244 * S1YPeHmAB_1_1 - k2_244 * S1YPeHAmB_1_1
   with k1_244 = 2.3e+09, k2_244 = 0
245. R245_1_1: S1YpPeHmAB_1_1 [compartment_1_1] <=> S1YpPeHAmB_1_1 [compartment_1_1]
   rate = k1_245 * S1YpPeHmAB_1_1 - k2_245 * S1YpPeHAmB_1_1
   with k1_245 = 2.3e+09, k2_245 = 0
246. R246_1_1: iS1YpPeHmAB_1_1 [compartment_1_1] <=> iS1YpPeHAmB_1_1 [compartment_1_1]
   rate = k1_246 * iS1YpPeHmAB_1_1 - k2_246 * iS1YpPeHAmB_1_1
   with k1_246 = 2.3e+09, k2_246 = 0
247. R247_1_1: S2YPeHmAB_1_1 [compartment_1_1] <=> S2YPeHAmB_1_1 [compartment_1_1]
   rate = k1_247 * S2YPeHmAB_1_1 - k2_247 * S2YPeHAmB_1_1
   with k1_247 = 2.3e+09, k2_247 = 0
248. R248_1_1: S2YpPeHmAB_1_1 [compartment_1_1] <=> S2YpPeHAmB_1_1 [compartment_1_1]
   rate = k1_248 * S2YpPeHmAB_1_1 - k2_248 * S2YpPeHAmB_1_1
   with k1_248 = 2.3e+09, k2_248 = 0
249. R249_1_1: iS2YpPeHmAB_1_1 [compartment_1_1] <=> iS2YpPeHAmB_1_1 [compartment_1_1]
   rate = k1_249 * iS2YpPeHmAB_1_1 - k2_249 * iS2YpPeHAmB_1_1
   with k1_249 = 2.3e+09, k2_249 = 0
250. R250_1_1: S3YPeHmAB_1_1 [compartment_1_1] <=> S3YPeHAmB_1_1 [compartment_1_1]
   rate = k1_250 * S3YPeHmAB_1_1 - k2_250 * S3YPeHAmB_1_1
   with k1_250 = 2.3e+09, k2_250 = 0
251. R251_1_1: S3YpPeHmAB_1_1 [compartment_1_1] <=> S3YpPeHAmB_1_1 [compartment_1_1]
   rate = k1_251 * S3YpPeHmAB_1_1 - k2_251 * S3YpPeHAmB_1_1
   with k1_251 = 2.3e+09, k2_251 = 0
252. R252_1_1: iS3YpPeHmAB_1_1 [compartment_1_1] <=> iS3YpPeHAmB_1_1 [compartment_1_1]
   rate = k1_252 * iS3YpPeHmAB_1_1 - k2_252 * iS3YpPeHAmB_1_1
   with k1_252 = 2.3e+09, k2_252 = 0
253. R253_1_1: S0YPpHmABm_1_1 [compartment_1_1] <=> S0YPpHAmBm_1_1 [compartment_1_1]
   rate = k1_253 * S0YPpHmABm_1_1 - k2_253 * S0YPpHAmBm_1_1
   with k1_253 = 2.3e+09, k2_253 = 0
254. R254_1_1: S0YpPpHmABm_1_1 [compartment_1_1] <=> S0YpPpHAmBm_1_1 [compartment_1_1]
   rate = k1_254 * S0YpPpHmABm_1_1 - k2_254 * S0YpPpHAmBm_1_1
   with k1_254 = 2.3e+09, k2_254 = 0
255. R255_1_1: iS0YpPpHmABm_1_1 [compartment_1_1] <=> iS0YpPpHAmBm_1_1 [compartment_1_1]
   rate = k1_255 * iS0YpPpHmABm_1_1 - k2_255 * iS0YpPpHAmBm_1_1
   with k1_255 = 2.3e+09, k2_255 = 0
256. R256_1_1: S1YPpHmABm_1_1 [compartment_1_1] <=> S1YPpHAmBm_1_1 [compartment_1_1]
   rate = k1_256 * S1YPpHmABm_1_1 - k2_256 * S1YPpHAmBm_1_1
   with k1_256 = 2.3e+09, k2_256 = 0
257. R257_1_1: S1YpPpHmABm_1_1 [compartment_1_1] <=> S1YpPpHAmBm_1_1 [compartment_1_1]
   rate = k1_257 * S1YpPpHmABm_1_1 - k2_257 * S1YpPpHAmBm_1_1
   with k1_257 = 2.3e+09, k2_257 = 0
258. R258_1_1: iS1YpPpHmABm_1_1 [compartment_1_1] <=> iS1YpPpHAmBm_1_1 [compartment_1_1]
   rate = k1_258 * iS1YpPpHmABm_1_1 - k2_258 * iS1YpPpHAmBm_1_1
   with k1_258 = 2.3e+09, k2_258 = 0
259. R259_1_1: S2YPpHmABm_1_1 [compartment_1_1] <=> S2YPpHAmBm_1_1 [compartment_1_1]
   rate = k1_259 * S2YPpHmABm_1_1 - k2_259 * S2YPpHAmBm_1_1
   with k1_259 = 2.3e+09, k2_259 = 0
260. R260_1_1: S2YpPpHmABm_1_1 [compartment_1_1] <=> S2YpPpHAmBm_1_1 [compartment_1_1]
   rate = k1_260 * S2YpPpHmABm_1_1 - k2_260 * S2YpPpHAmBm_1_1
   with k1_260 = 2.3e+09, k2_260 = 0
261. R261_1_1: iS2YpPpHmABm_1_1 [compartment_1_1] <=> iS2YpPpHAmBm_1_1 [compartment_1_1]
   rate = k1_261 * iS2YpPpHmABm_1_1 - k2_261 * iS2YpPpHAmBm_1_1
   with k1_261 = 2.3e+09, k2_261 = 0
262. R262_1_1: S3YPpHmABm_1_1 [compartment_1_1] <=> S3YPpHAmBm_1_1 [compartment_1_1]
   rate = k1_262 * S3YPpHmABm_1_1 - k2_262 * S3YPpHAmBm_1_1
   with k1_262 = 2.3e+09, k2_262 = 0
263. R263_1_1: S3YpPpHmABm_1_1 [compartment_1_1] <=> S3YpPpHAmBm_1_1 [compartment_1_1]
   rate = k1_263 * S3YpPpHmABm_1_1 - k2_263 * S3YpPpHAmBm_1_1
   with k1_263 = 2.3e+09, k2_263 = 0
264. R264_1_1: iS3YpPpHmABm_1_1 [compartment_1_1] <=> iS3YpPpHAmBm_1_1 [compartment_1_1]
   rate = k1_264 * iS3YpPpHmABm_1_1 - k2_264 * iS3YpPpHAmBm_1_1
   with k1_264 = 2.3e+09, k2_264 = 0
265. R265_1_1: S0YPHmABm_1_1 [compartment_1_1] <=> S0YPHAmBm_1_1 [compartment_1_1]
   rate = k1_265 * S0YPHmABm_1_1 - k2_265 * S0YPHAmBm_1_1
   with k1_265 = 2.3e+09, k2_265 = 0
266. R266_1_1: S0YpPHmABm_1_1 [compartment_1_1] <=> S0YpPHAmBm_1_1 [compartment_1_1]
   rate = k1_266 * S0YpPHmABm_1_1 - k2_266 * S0YpPHAmBm_1_1
   with k1_266 = 2.3e+09, k2_266 = 0
267. R267_1_1: iS0YpPHmABm_1_1 [compartment_1_1] <=> iS0YpPHAmBm_1_1 [compartment_1_1]
   rate = k1_267 * iS0YpPHmABm_1_1 - k2_267 * iS0YpPHAmBm_1_1
   with k1_267 = 2.3e+09, k2_267 = 0
268. R268_1_1: S1YPHmABm_1_1 [compartment_1_1] <=> S1YPHAmBm_1_1 [compartment_1_1]
   rate = k1_268 * S1YPHmABm_1_1 - k2_268 * S1YPHAmBm_1_1
   with k1_268 = 2.3e+09, k2_268 = 0
269. R269_1_1: S1YpPHmABm_1_1 [compartment_1_1] <=> S1YpPHAmBm_1_1 [compartment_1_1]
   rate = k1_269 * S1YpPHmABm_1_1 - k2_269 * S1YpPHAmBm_1_1
   with k1_269 = 2.3e+09, k2_269 = 0
270. R270_1_1: iS1YpPHmABm_1_1 [compartment_1_1] <=> iS1YpPHAmBm_1_1 [compartment_1_1]
   rate = k1_270 * iS1YpPHmABm_1_1 - k2_270 * iS1YpPHAmBm_1_1
   with k1_270 = 2.3e+09, k2_270 = 0
271. R271_1_1: S2YPHmABm_1_1 [compartment_1_1] <=> S2YPHAmBm_1_1 [compartment_1_1]
   rate = k1_271 * S2YPHmABm_1_1 - k2_271 * S2YPHAmBm_1_1
   with k1_271 = 2.3e+09, k2_271 = 0
272. R272_1_1: S2YpPHmABm_1_1 [compartment_1_1] <=> S2YpPHAmBm_1_1 [compartment_1_1]
   rate = k1_272 * S2YpPHmABm_1_1 - k2_272 * S2YpPHAmBm_1_1
   with k1_272 = 2.3e+09, k2_272 = 0
273. R273_1_1: iS2YpPHmABm_1_1 [compartment_1_1] <=> iS2YpPHAmBm_1_1 [compartment_1_1]
   rate = k1_273 * iS2YpPHmABm_1_1 - k2_273 * iS2YpPHAmBm_1_1
   with k1_273 = 2.3e+09, k2_273 = 0
274. R274_1_1: S3YPHmABm_1_1 [compartment_1_1] <=> S3YPHAmBm_1_1 [compartment_1_1]
   rate = k1_274 * S3YPHmABm_1_1 - k2_274 * S3YPHAmBm_1_1
   with k1_274 = 2.3e+09, k2_274 = 0
275. R275_1_1: S3YpPHmABm_1_1 [compartment_1_1] <=> S3YpPHAmBm_1_1 [compartment_1_1]
   rate = k1_275 * S3YpPHmABm_1_1 - k2_275 * S3YpPHAmBm_1_1
   with k1_275 = 2.3e+09, k2_275 = 0
276. R276_1_1: iS3YpPHmABm_1_1 [compartment_1_1] <=> iS3YpPHAmBm_1_1 [compartment_1_1]
   rate = k1_276 * iS3YpPHmABm_1_1 - k2_276 * iS3YpPHAmBm_1_1
   with k1_276 = 2.3e+09, k2_276 = 0
277. R277_1_1: S0YPeHmABm_1_1 [compartment_1_1] <=> S0YPeHAmBm_1_1 [compartment_1_1]
   rate = k1_277 * S0YPeHmABm_1_1 - k2_277 * S0YPeHAmBm_1_1
   with k1_277 = 2.3e+09, k2_277 = 0
278. R278_1_1: S0YpPeHmABm_1_1 [compartment_1_1] <=> S0YpPeHAmBm_1_1 [compartment_1_1]
   rate = k1_278 * S0YpPeHmABm_1_1 - k2_278 * S0YpPeHAmBm_1_1
   with k1_278 = 2.3e+09, k2_278 = 0
279. R279_1_1: iS0YpPeHmABm_1_1 [compartment_1_1] <=> iS0YpPeHAmBm_1_1 [compartment_1_1]
   rate = k1_279 * iS0YpPeHmABm_1_1 - k2_279 * iS0YpPeHAmBm_1_1
   with k1_279 = 2.3e+09, k2_279 = 0
280. R280_1_1: S1YPeHmABm_1_1 [compartment_1_1] <=> S1YPeHAmBm_1_1 [compartment_1_1]
   rate = k1_280 * S1YPeHmABm_1_1 - k2_280 * S1YPeHAmBm_1_1
   with k1_280 = 2.3e+09, k2_280 = 0
281. R281_1_1: S1YpPeHmABm_1_1 [compartment_1_1] <=> S1YpPeHAmBm_1_1 [compartment_1_1]
   rate = k1_281 * S1YpPeHmABm_1_1 - k2_281 * S1YpPeHAmBm_1_1
   with k1_281 = 2.3e+09, k2_281 = 0
282. R282_1_1: iS1YpPeHmABm_1_1 [compartment_1_1] <=> iS1YpPeHAmBm_1_1 [compartment_1_1]
   rate = k1_282 * iS1YpPeHmABm_1_1 - k2_282 * iS1YpPeHAmBm_1_1
   with k1_282 = 2.3e+09, k2_282 = 0
283. R283_1_1: S2YPeHmABm_1_1 [compartment_1_1] <=> S2YPeHAmBm_1_1 [compartment_1_1]
   rate = k1_283 * S2YPeHmABm_1_1 - k2_283 * S2YPeHAmBm_1_1
   with k1_283 = 2.3e+09, k2_283 = 0
284. R284_1_1: S2YpPeHmABm_1_1 [compartment_1_1] <=> S2YpPeHAmBm_1_1 [compartment_1_1]
   rate = k1_284 * S2YpPeHmABm_1_1 - k2_284 * S2YpPeHAmBm_1_1
   with k1_284 = 2.3e+09, k2_284 = 0
285. R285_1_1: iS2YpPeHmABm_1_1 [compartment_1_1] <=> iS2YpPeHAmBm_1_1 [compartment_1_1]
   rate = k1_285 * iS2YpPeHmABm_1_1 - k2_285 * iS2YpPeHAmBm_1_1
   with k1_285 = 2.3e+09, k2_285 = 0
286. R286_1_1: S3YPeHmABm_1_1 [compartment_1_1] <=> S3YPeHAmBm_1_1 [compartment_1_1]
   rate = k1_286 * S3YPeHmABm_1_1 - k2_286 * S3YPeHAmBm_1_1
   with k1_286 = 2.3e+09, k2_286 = 0
287. R287_1_1: S3YpPeHmABm_1_1 [compartment_1_1] <=> S3YpPeHAmBm_1_1 [compartment_1_1]
   rate = k1_287 * S3YpPeHmABm_1_1 - k2_287 * S3YpPeHAmBm_1_1
   with k1_287 = 2.3e+09, k2_287 = 0
288. R288_1_1: iS3YpPeHmABm_1_1 [compartment_1_1] <=> iS3YpPeHAmBm_1_1 [compartment_1_1]
   rate = k1_288 * iS3YpPeHmABm_1_1 - k2_288 * iS3YpPeHAmBm_1_1
   with k1_288 = 2.3e+09, k2_288 = 0
289. R289_1_1: S0YPpHmABmm_1_1 [compartment_1_1] <=> S0YPpHAmBmm_1_1 [compartment_1_1]
   rate = k1_289 * S0YPpHmABmm_1_1 - k2_289 * S0YPpHAmBmm_1_1
   with k1_289 = 2.3e+09, k2_289 = 0
290. R290_1_1: S0YpPpHmABmm_1_1 [compartment_1_1] <=> S0YpPpHAmBmm_1_1 [compartment_1_1]
   rate = k1_290 * S0YpPpHmABmm_1_1 - k2_290 * S0YpPpHAmBmm_1_1
   with k1_290 = 2.3e+09, k2_290 = 0
291. R291_1_1: iS0YpPpHmABmm_1_1 [compartment_1_1] <=> iS0YpPpHAmBmm_1_1 [compartment_1_1]
   rate = k1_291 * iS0YpPpHmABmm_1_1 - k2_291 * iS0YpPpHAmBmm_1_1
   with k1_291 = 2.3e+09, k2_291 = 0
292. R292_1_1: S1YPpHmABmm_1_1 [compartment_1_1] <=> S1YPpHAmBmm_1_1 [compartment_1_1]
   rate = k1_292 * S1YPpHmABmm_1_1 - k2_292 * S1YPpHAmBmm_1_1
   with k1_292 = 2.3e+09, k2_292 = 0
293. R293_1_1: S1YpPpHmABmm_1_1 [compartment_1_1] <=> S1YpPpHAmBmm_1_1 [compartment_1_1]
   rate = k1_293 * S1YpPpHmABmm_1_1 - k2_293 * S1YpPpHAmBmm_1_1
   with k1_293 = 2.3e+09, k2_293 = 0
294. R294_1_1: iS1YpPpHmABmm_1_1 [compartment_1_1] <=> iS1YpPpHAmBmm_1_1 [compartment_1_1]
   rate = k1_294 * iS1YpPpHmABmm_1_1 - k2_294 * iS1YpPpHAmBmm_1_1
   with k1_294 = 2.3e+09, k2_294 = 0
295. R295_1_1: S2YPpHmABmm_1_1 [compartment_1_1] <=> S2YPpHAmBmm_1_1 [compartment_1_1]
   rate = k1_295 * S2YPpHmABmm_1_1 - k2_295 * S2YPpHAmBmm_1_1
   with k1_295 = 2.3e+09, k2_295 = 0
296. R296_1_1: S2YpPpHmABmm_1_1 [compartment_1_1] <=> S2YpPpHAmBmm_1_1 [compartment_1_1]
   rate = k1_296 * S2YpPpHmABmm_1_1 - k2_296 * S2YpPpHAmBmm_1_1
   with k1_296 = 2.3e+09, k2_296 = 0
297. R297_1_1: iS2YpPpHmABmm_1_1 [compartment_1_1] <=> iS2YpPpHAmBmm_1_1 [compartment_1_1]
   rate = k1_297 * iS2YpPpHmABmm_1_1 - k2_297 * iS2YpPpHAmBmm_1_1
   with k1_297 = 2.3e+09, k2_297 = 0
298. R298_1_1: S3YPpHmABmm_1_1 [compartment_1_1] <=> S3YPpHAmBmm_1_1 [compartment_1_1]
   rate = k1_298 * S3YPpHmABmm_1_1 - k2_298 * S3YPpHAmBmm_1_1
   with k1_298 = 2.3e+09, k2_298 = 0
299. R299_1_1: S3YpPpHmABmm_1_1 [compartment_1_1] <=> S3YpPpHAmBmm_1_1 [compartment_1_1]
   rate = k1_299 * S3YpPpHmABmm_1_1 - k2_299 * S3YpPpHAmBmm_1_1
   with k1_299 = 2.3e+09, k2_299 = 0
300. R300_1_1: iS3YpPpHmABmm_1_1 [compartment_1_1] <=> iS3YpPpHAmBmm_1_1 [compartment_1_1]
   rate = k1_300 * iS3YpPpHmABmm_1_1 - k2_300 * iS3YpPpHAmBmm_1_1
   with k1_300 = 2.3e+09, k2_300 = 0
301. R301_1_1: S0YPHmABmm_1_1 [compartment_1_1] <=> S0YPHAmBmm_1_1 [compartment_1_1]
   rate = k1_301 * S0YPHmABmm_1_1 - k2_301 * S0YPHAmBmm_1_1
   with k1_301 = 2.3e+09, k2_301 = 0
302. R302_1_1: S0YpPHmABmm_1_1 [compartment_1_1] <=> S0YpPHAmBmm_1_1 [compartment_1_1]
   rate = k1_302 * S0YpPHmABmm_1_1 - k2_302 * S0YpPHAmBmm_1_1
   with k1_302 = 2.3e+09, k2_302 = 0
303. R303_1_1: iS0YpPHmABmm_1_1 [compartment_1_1] <=> iS0YpPHAmBmm_1_1 [compartment_1_1]
   rate = k1_303 * iS0YpPHmABmm_1_1 - k2_303 * iS0YpPHAmBmm_1_1
   with k1_303 = 2.3e+09, k2_303 = 0
304. R304_1_1: S1YPHmABmm_1_1 [compartment_1_1] <=> S1YPHAmBmm_1_1 [compartment_1_1]
   rate = k1_304 * S1YPHmABmm_1_1 - k2_304 * S1YPHAmBmm_1_1
   with k1_304 = 2.3e+09, k2_304 = 0
305. R305_1_1: S1YpPHmABmm_1_1 [compartment_1_1] <=> S1YpPHAmBmm_1_1 [compartment_1_1]
   rate = k1_305 * S1YpPHmABmm_1_1 - k2_305 * S1YpPHAmBmm_1_1
   with k1_305 = 2.3e+09, k2_305 = 0
306. R306_1_1: iS1YpPHmABmm_1_1 [compartment_1_1] <=> iS1YpPHAmBmm_1_1 [compartment_1_1]
   rate = k1_306 * iS1YpPHmABmm_1_1 - k2_306 * iS1YpPHAmBmm_1_1
   with k1_306 = 2.3e+09, k2_306 = 0
307. R307_1_1: S2YPHmABmm_1_1 [compartment_1_1] <=> S2YPHAmBmm_1_1 [compartment_1_1]
   rate = k1_307 * S2YPHmABmm_1_1 - k2_307 * S2YPHAmBmm_1_1
   with k1_307 = 2.3e+09, k2_307 = 0
308. R308_1_1: S2YpPHmABmm_1_1 [compartment_1_1] <=> S2YpPHAmBmm_1_1 [compartment_1_1]
   rate = k1_308 * S2YpPHmABmm_1_1 - k2_308 * S2YpPHAmBmm_1_1
   with k1_308 = 2.3e+09, k2_308 = 0
309. R309_1_1: iS2YpPHmABmm_1_1 [compartment_1_1] <=> iS2YpPHAmBmm_1_1 [compartment_1_1]
   rate = k1_309 * iS2YpPHmABmm_1_1 - k2_309 * iS2YpPHAmBmm_1_1
   with k1_309 = 2.3e+09, k2_309 = 0
310. R310_1_1: S3YPHmABmm_1_1 [compartment_1_1] <=> S3YPHAmBmm_1_1 [compartment_1_1]
   rate = k1_310 * S3YPHmABmm_1_1 - k2_310 * S3YPHAmBmm_1_1
   with k1_310 = 2.3e+09, k2_310 = 0
311. R311_1_1: S3YpPHmABmm_1_1 [compartment_1_1] <=> S3YpPHAmBmm_1_1 [compartment_1_1]
   rate = k1_311 * S3YpPHmABmm_1_1 - k2_311 * S3YpPHAmBmm_1_1
   with k1_311 = 2.3e+09, k2_311 = 0
312. R312_1_1: iS3YpPHmABmm_1_1 [compartment_1_1] <=> iS3YpPHAmBmm_1_1 [compartment_1_1]
   rate = k1_312 * iS3YpPHmABmm_1_1 - k2_312 * iS3YpPHAmBmm_1_1
   with k1_312 = 2.3e+09, k2_312 = 0
313. R313_1_1: S0YPeHmABmm_1_1 [compartment_1_1] <=> S0YPeHAmBmm_1_1 [compartment_1_1]
   rate = k1_313 * S0YPeHmABmm_1_1 - k2_313 * S0YPeHAmBmm_1_1
   with k1_313 = 2.3e+09, k2_313 = 0
314. R314_1_1: S0YpPeHmABmm_1_1 [compartment_1_1] <=> S0YpPeHAmBmm_1_1 [compartment_1_1]
   rate = k1_314 * S0YpPeHmABmm_1_1 - k2_314 * S0YpPeHAmBmm_1_1
   with k1_314 = 2.3e+09, k2_314 = 0
315. R315_1_1: iS0YpPeHmABmm_1_1 [compartment_1_1] <=> iS0YpPeHAmBmm_1_1 [compartment_1_1]
   rate = k1_315 * iS0YpPeHmABmm_1_1 - k2_315 * iS0YpPeHAmBmm_1_1
   with k1_315 = 2.3e+09, k2_315 = 0
316. R316_1_1: S1YPeHmABmm_1_1 [compartment_1_1] <=> S1YPeHAmBmm_1_1 [compartment_1_1]
   rate = k1_316 * S1YPeHmABmm_1_1 - k2_316 * S1YPeHAmBmm_1_1
   with k1_316 = 2.3e+09, k2_316 = 0
317. R317_1_1: S1YpPeHmABmm_1_1 [compartment_1_1] <=> S1YpPeHAmBmm_1_1 [compartment_1_1]
   rate = k1_317 * S1YpPeHmABmm_1_1 - k2_317 * S1YpPeHAmBmm_1_1
   with k1_317 = 2.3e+09, k2_317 = 0
318. R318_1_1: iS1YpPeHmABmm_1_1 [compartment_1_1] <=> iS1YpPeHAmBmm_1_1 [compartment_1_1]
   rate = k1_318 * iS1YpPeHmABmm_1_1 - k2_318 * iS1YpPeHAmBmm_1_1
   with k1_318 = 2.3e+09, k2_318 = 0
319. R319_1_1: S2YPeHmABmm_1_1 [compartment_1_1] <=> S2YPeHAmBmm_1_1 [compartment_1_1]
   rate = k1_319 * S2YPeHmABmm_1_1 - k2_319 * S2YPeHAmBmm_1_1
   with k1_319 = 2.3e+09, k2_319 = 0
320. R320_1_1: S2YpPeHmABmm_1_1 [compartment_1_1] <=> S2YpPeHAmBmm_1_1 [compartment_1_1]
   rate = k1_320 * S2YpPeHmABmm_1_1 - k2_320 * S2YpPeHAmBmm_1_1
   with k1_320 = 2.3e+09, k2_320 = 0
321. R321_1_1: iS2YpPeHmABmm_1_1 [compartment_1_1] <=> iS2YpPeHAmBmm_1_1 [compartment_1_1]
   rate = k1_321 * iS2YpPeHmABmm_1_1 - k2_321 * iS2YpPeHAmBmm_1_1
   with k1_321 = 2.3e+09, k2_321 = 0
322. R322_1_1: S3YPeHmABmm_1_1 [compartment_1_1] <=> S3YPeHAmBmm_1_1 [compartment_1_1]
   rate = k1_322 * S3YPeHmABmm_1_1 - k2_322 * S3YPeHAmBmm_1_1
   with k1_322 = 2.3e+09, k2_322 = 0
323. R323_1_1: S3YpPeHmABmm_1_1 [compartment_1_1] <=> S3YpPeHAmBmm_1_1 [compartment_1_1]
   rate = k1_323 * S3YpPeHmABmm_1_1 - k2_323 * S3YpPeHAmBmm_1_1
   with k1_323 = 2.3e+09, k2_323 = 0
324. R324_1_1: iS3YpPeHmABmm_1_1 [compartment_1_1] <=> iS3YpPeHAmBmm_1_1 [compartment_1_1]
   rate = k1_324 * iS3YpPeHmABmm_1_1 - k2_324 * iS3YpPeHAmBmm_1_1
   with k1_324 = 2.3e+09, k2_324 = 0
325. R325_1_1: S0YPpHmAmB_1_1 [compartment_1_1] <=> S0YPHAmB_1_1 [compartment_1_1]
   rate = k1_325 * S0YPpHmAmB_1_1 - k2_325 * S0YPHAmB_1_1
   with k1_325 = 1e+09, k2_325 = 0
326. R326_1_1: S0YpPpHmAmB_1_1 [compartment_1_1] <=> S0YpPHAmB_1_1 [compartment_1_1]
   rate = k1_326 * S0YpPpHmAmB_1_1 - k2_326 * S0YpPHAmB_1_1
   with k1_326 = 1e+09, k2_326 = 0
327. R327_1_1: iS0YpPpHmAmB_1_1 [compartment_1_1] <=> iS0YpPHAmB_1_1 [compartment_1_1]
   rate = k1_327 * iS0YpPpHmAmB_1_1 - k2_327 * iS0YpPHAmB_1_1
   with k1_327 = 1e+09, k2_327 = 0
328. R328_1_1: S1YPpHmAmB_1_1 [compartment_1_1] <=> S1YPHAmB_1_1 [compartment_1_1]
   rate = k1_328 * S1YPpHmAmB_1_1 - k2_328 * S1YPHAmB_1_1
   with k1_328 = 1e+09, k2_328 = 0
329. R329_1_1: S1YpPpHmAmB_1_1 [compartment_1_1] <=> S1YpPHAmB_1_1 [compartment_1_1]
   rate = k1_329 * S1YpPpHmAmB_1_1 - k2_329 * S1YpPHAmB_1_1
   with k1_329 = 1e+09, k2_329 = 0
330. R330_1_1: iS1YpPpHmAmB_1_1 [compartment_1_1] <=> iS1YpPHAmB_1_1 [compartment_1_1]
   rate = k1_330 * iS1YpPpHmAmB_1_1 - k2_330 * iS1YpPHAmB_1_1
   with k1_330 = 1e+09, k2_330 = 0
331. R331_1_1: S2YPpHmAmB_1_1 [compartment_1_1] <=> S2YPHAmB_1_1 [compartment_1_1]
   rate = k1_331 * S2YPpHmAmB_1_1 - k2_331 * S2YPHAmB_1_1
   with k1_331 = 1e+09, k2_331 = 0
332. R332_1_1: S2YpPpHmAmB_1_1 [compartment_1_1] <=> S2YpPHAmB_1_1 [compartment_1_1]
   rate = k1_332 * S2YpPpHmAmB_1_1 - k2_332 * S2YpPHAmB_1_1
   with k1_332 = 1e+09, k2_332 = 0
333. R333_1_1: iS2YpPpHmAmB_1_1 [compartment_1_1] <=> iS2YpPHAmB_1_1 [compartment_1_1]
   rate = k1_333 * iS2YpPpHmAmB_1_1 - k2_333 * iS2YpPHAmB_1_1
   with k1_333 = 1e+09, k2_333 = 0
334. R334_1_1: S3YPpHmAmB_1_1 [compartment_1_1] <=> S3YPHAmB_1_1 [compartment_1_1]
   rate = k1_334 * S3YPpHmAmB_1_1 - k2_334 * S3YPHAmB_1_1
   with k1_334 = 1e+09, k2_334 = 0
335. R335_1_1: S3YpPpHmAmB_1_1 [compartment_1_1] <=> S3YpPHAmB_1_1 [compartment_1_1]
   rate = k1_335 * S3YpPpHmAmB_1_1 - k2_335 * S3YpPHAmB_1_1
   with k1_335 = 1e+09, k2_335 = 0
336. R336_1_1: iS3YpPpHmAmB_1_1 [compartment_1_1] <=> iS3YpPHAmB_1_1 [compartment_1_1]
   rate = k1_336 * iS3YpPpHmAmB_1_1 - k2_336 * iS3YpPHAmB_1_1
   with k1_336 = 1e+09, k2_336 = 0
337. R337_1_1: S0YPpHmAmBm_1_1 [compartment_1_1] <=> S0YPHAmBm_1_1 [compartment_1_1]
   rate = k1_337 * S0YPpHmAmBm_1_1 - k2_337 * S0YPHAmBm_1_1
   with k1_337 = 1e+09, k2_337 = 0
338. R338_1_1: S0YpPpHmAmBm_1_1 [compartment_1_1] <=> S0YpPHAmBm_1_1 [compartment_1_1]
   rate = k1_338 * S0YpPpHmAmBm_1_1 - k2_338 * S0YpPHAmBm_1_1
   with k1_338 = 1e+09, k2_338 = 0
339. R339_1_1: iS0YpPpHmAmBm_1_1 [compartment_1_1] <=> iS0YpPHAmBm_1_1 [compartment_1_1]
   rate = k1_339 * iS0YpPpHmAmBm_1_1 - k2_339 * iS0YpPHAmBm_1_1
   with k1_339 = 1e+09, k2_339 = 0
340. R340_1_1: S1YPpHmAmBm_1_1 [compartment_1_1] <=> S1YPHAmBm_1_1 [compartment_1_1]
   rate = k1_340 * S1YPpHmAmBm_1_1 - k2_340 * S1YPHAmBm_1_1
   with k1_340 = 1e+09, k2_340 = 0
341. R341_1_1: S1YpPpHmAmBm_1_1 [compartment_1_1] <=> S1YpPHAmBm_1_1 [compartment_1_1]
   rate = k1_341 * S1YpPpHmAmBm_1_1 - k2_341 * S1YpPHAmBm_1_1
   with k1_341 = 1e+09, k2_341 = 0
342. R342_1_1: iS1YpPpHmAmBm_1_1 [compartment_1_1] <=> iS1YpPHAmBm_1_1 [compartment_1_1]
   rate = k1_342 * iS1YpPpHmAmBm_1_1 - k2_342 * iS1YpPHAmBm_1_1
   with k1_342 = 1e+09, k2_342 = 0
343. R343_1_1: S2YPpHmAmBm_1_1 [compartment_1_1] <=> S2YPHAmBm_1_1 [compartment_1_1]
   rate = k1_343 * S2YPpHmAmBm_1_1 - k2_343 * S2YPHAmBm_1_1
   with k1_343 = 1e+09, k2_343 = 0
344. R344_1_1: S2YpPpHmAmBm_1_1 [compartment_1_1] <=> S2YpPHAmBm_1_1 [compartment_1_1]
   rate = k1_344 * S2YpPpHmAmBm_1_1 - k2_344 * S2YpPHAmBm_1_1
   with k1_344 = 1e+09, k2_344 = 0
345. R345_1_1: iS2YpPpHmAmBm_1_1 [compartment_1_1] <=> iS2YpPHAmBm_1_1 [compartment_1_1]
   rate = k1_345 * iS2YpPpHmAmBm_1_1 - k2_345 * iS2YpPHAmBm_1_1
   with k1_345 = 1e+09, k2_345 = 0